(4S)-7-Hydroxy-4-isopropenyl-7-methyl-2-oxo-oxepanone (cpd20344) in ModelSEED biochemistry

formula C10H16O3, charge 0, mass 184.0; SMILES C=C(C)[C@H]1CCC(C)(O)OC(=O)C1; InChIKey ZZVPZXLETLTSEB-PEHGTWAWSA-N

Synonyms: (3S,6S)-3-isopropenyl-4-hydroxy-hexano-6-lactone; (4S)-7-Hydroxy-4-isopropenyl-7-methyloxepan-2-one; (4S)-7-hydroxy-4-isoprenyl-7-methyl-2-oxo-oxepanone; (4S)-7-hydroxy-7-methyl-4-(prop-1-en-2-yl)oxepan-2-one

KEGG C19084; MetaCyc CPD-10060

Formed in:
- NADPH + O2 + H+ + (1R,4S)-1-Hydroxy-2-oxolimonene => H2O + NADP + (4S)-7-Hydroxy-4-isopropenyl-7-methyl-2-oxo-oxepanone (rxn16227, EC 1.14.13.105)
Consumed in:
- (4S)-7-Hydroxy-4-isopropenyl-7-methyl-2-oxo-oxepanone => H+ + (3S)-3-Isopropenyl-6-oxoheptanoate (rxn16228, EC 1.14.13.105)